ADCYAP1R1
Organism: Bos taurus
Protein name: Pituitary adenylate cyclase-activating polypeptide type I receptor

Ligands in cell-cell communication lists:
- ADCYAP1 (Pituitary adenylate cyclase-activating polypeptide): listed by ConnectomeDB2025; PMID 10100920, 10583729, 11931347, 12429744, 16930633, 8146174, 8253796, 8703026
- VIP (VIP peptides): listed by ConnectomeDB2025; inferred from the human pair; PMID 10583729, 8146174